One lipid class (a kind of N-(fatty acyl)-amine), from SwissLipids.
SMILES: [O-]C(=O)CNC([*])=O

This is N-acyl-glycinates.